MNXR116909: reaction in the MetaNetX namespace

Reaction: a reduced two electron carrier (MNXM36) + 5,6-dihydroxyindole (MNXM730705) + O2 (MNXM735438) = indole-5,6-quinone (MNXM5183) + Acceptor (MNXM8975) + 2 H2O (WATER)
Not balanced or not checked.
Compounds:
- a reduced two electron carrier (MNXM36; metacycM:Donor-H2), H4*, charge 0, SMILES [H][*]([H])([H])[H]
- 5,6-dihydroxyindole (MNXM730705; chebi:27404), C8H7NO2, charge 0, SMILES OC1=C(O)C=C2NC=CC2=C1
- O2 (MNXM735438; chebi:15379), O2, charge 0, SMILES O=O
- indole-5,6-quinone (MNXM5183; chebi:27406), C8H5NO2, charge 0, SMILES O=C1C=C2C=CNC2=CC1=O
- Acceptor (MNXM8975; keggC:C00028)
- H2O (WATER; mnx:WATER), H2O, charge 0, SMILES [H]O[H]

The same reaction in each source database:
- MetaCyc RXN-11404: 5,6-dihydroxyindole + dioxygen + a reduced two electron carrier => indole-5,6-quinone + 2 H2O + an oxidized electron carrier
- ModelSEED rxn46100: O2 + DHI + Donor-H2 = 2 H2O + Indole-5,6-quinone + Acceptor
